Ligand: Crz
Organism: Drosophila melanogaster
Protein name: Pro-corazonin

Receptors in cell-cell communication lists:
AkhR: listed by FlyPhoneDB, FlyPhoneDB2; other; high rank; annotation
CCAP-R (Cardioacceleratory peptide receptor): listed by FlyPhoneDB, FlyPhoneDB2; other; high rank; annotation
CrzR: listed by FlyPhoneDB, FlyPhoneDB2; other; high rank; annotation